Automatic matches of the figure's words to Homo sapiens gene names (unchecked): TAM, ARF6, KRAS, WT1
Automatic matches of the figure's words to Mus musculus gene names (unchecked): Hif1a, Arf6, Kras, Wt1

Caption: Vaccinations can inhibit the release of various pro-tumor cytokines. Programmed death-1 ligand (PD-L1) inhibits the antitumor effects of Dendritic cell (DC) immunization and regulates regulatory T cells (Treg) which as a result upregulate IL-10 and IL-2 as well as downregulate IFN-γ. 2) ARF6/AMAP1 signaling pathway is closely correlated with the intracellular recycling of PD-L1. Inhibition of ARF6/AMAP1 can reduce PD-L1 cell surface expression. 3) Tumor antigens in PC such as telomerase, enolase, WT1, and mesothelin can stimulate cancer-specific T-cell responses. For example, CD4+ and CD8+ T cells that specifically target mesothelin can be enhanced by vaccination. 4) Vaccines such as live attenuated bacteria expressing mesothelin (CRS-207) and GM-CSF transduced allogeneic whole tumor cell vaccine (GVAX) can improve the immune system in PC by stimulating anti-tumor T cell infiltration. (+) Promote (−) Inhibit
Paper: Novel therapeutic strategies and perspectives for metastatic pancreatic cancer: vaccine therapy is more than just a theory. Wenhao Luo, et al. Cancer Cell Int. 2020;20:66. PMC7057654, F2
Pathway figure: Vaccinations can inhibit the release of various pro-tumor cytokines
